prok2 (ZFIN:ZDB-GENE-100726-1)
GO-CAM causal activity model. Organism: Danio rerio.

Annotated activities:
- prok2 acts causally upstream of or within sleep [PMID 28648499]
- prok2 acts causally upstream of or within angiogenesis [PMID 29545372]
- prok2 acts causally upstream of or within response to light stimulus [PMID 28648499]